Organism: Prochlorococcus marinus (strain MIT 9303)

Sub-pathway: L-histidine from 5-phospho-alpha-D-ribose 1-diphosphate
Step 1 of 9: ATP phosphoribosyltransferase regulatory subunit, gene hisZ (P9303_15231), UniProt A2C9V7
  Location: Cytoplasm
  Function: Required for the first step of histidine biosynthesis. May allow the feedback regulation of ATP phosphoribosyltransferase activity by histidine.
  Evidence for the pathway: by sequence model
Step 4 of 9: 1-(5-phosphoribosyl)-5-[(5-phosphoribosylamino)methylideneamino] imidazole-4-carboxamide isomerase, gene hisA (P9303_17461), UniProt A2CAH8, EC 5.3.1.16
  1-(5-phospho-beta-D-ribosyl)-5-[(5-phospho-beta-D-ribosylamino)methylideneamino]imidazole-4-carboxamide = 5-[(5-phospho-1-deoxy-D-ribulos-1-ylimino)methylamino]-1-(5-phospho-beta-D-ribosyl)imidazole-4-carboxamide [RHEA:15469]
  Location: Cytoplasm
  Evidence for the pathway: by sequence model
Step 6 of 9: Imidazoleglycerol-phosphate dehydratase, gene hisB (P9303_25121), UniProt A2CCN3, EC 4.2.1.19
  D-erythro-1-(imidazol-4-yl)glycerol 3-phosphate = 3-(imidazol-4-yl)-2-oxopropyl phosphate + H2O [RHEA:11040]
  Location: Cytoplasm
  Evidence for the pathway: by sequence model

Pathway: L-histidine biosynthesis (amino-acid biosynthesis) in Prochlorococcus marinus (strain MIT 9303).
